iJN678: Galactolipids metabolism
Organism: Synechocystis sp. PCC 6803
27 reactions and 1 gene.

- H2O + 1,2-dihexadecanoyl-sn-glycerol 3-phosphate -> 1,2-Diacyl-sn-glycerol (dihexadecanoyl, n-C16:0) + Phosphate in the cytosol. Phosphatidate phosphatase (n-C16:0) (EC 3.1.3.4), no gene assigned. MetaNetX MNXR102350.
- 1,2-Diacyl-sn-glycerol (dihexadecanoyl, n-C16:0) + UDPgalactose -> H+ + 1,2-Diacyl-3-beta-D-galactosyl-sn-glycerol (n-C16) + UDP in the cytosol. UDPgalactose 1,2-diacylglycerol 3-beta-D-galactosyltransferase (n-C16 0), encoded by slr1508. MetaNetX MNXR101514.
- 1,2-Diacyl-3-beta-D-galactosyl-sn-glycerol (n-C16) + UDPgalactose -> Digalactosyl-diacylglycerol(n-C16) + UDP in the cytosol. Digalactosyldiacylglycerol synthase (n-C16 0), encoded by slr1508. MetaNetX MNXR97265.
- H2O + 1,2-dihexadec-9-enoyl-sn-glycerol 3-phosphate -> 1,2-Diacyl-sn-glycerol (dihexadec-9-enoyl, n-C16:1) + Phosphate in the cytosol. Phosphatidate phosphatase (n-C16:1), no gene assigned. MetaNetX MNXR102353.
- 1,2-Diacyl-sn-glycerol (dihexadec-9-enoyl, n-C16:1) + UDPgalactose -> H+ + 1,2-Diacyl-3-beta-D-galactosyl-sn-glycerol (n-C16 1) + UDP in the cytosol. UDPgalactose 1,2-diacylglycerol 3-beta-D-galactosyltransferase (n-C16 1), encoded by slr1508. MetaNetX MNXR101515.
- 1,2-Diacyl-3-beta-D-galactosyl-sn-glycerol (n-C16 1) + UDPgalactose -> Digalactosyl-diacylglycerol(n-C16 1) + UDP in the cytosol. Digalactosyldiacylglycerol synthase (n-C16 1), encoded by slr1508. MetaNetX MNXR97266.
- H2O + 1,2-dioctadecanoyl-sn-glycerol 3-phosphate -> 1,2-Diacyl-sn-glycerol (dioctadecanoyl, n-C18:0) + Phosphate in the cytosol. Phosphatidate phosphatase (n-C18:0), no gene assigned. MetaNetX MNXR102354.
- 1,2-Diacyl-sn-glycerol (dioctadecanoyl, n-C18:0) + UDPgalactose -> H+ + 1,2-Diacyl-3-beta-D-galactosyl-sn-glycerol (n-C18 0) + UDP in the cytosol. UDPgalactose 1,2-diacylglycerol 3-beta-D-galactosyltransferase (n-C18 0), encoded by slr1508. MetaNetX MNXR101516.
- 1,2-Diacyl-3-beta-D-galactosyl-sn-glycerol (n-C18 0) + UDPgalactose -> Digalactosyl-diacylglycerol(n-C18 0) + UDP in the cytosol. Digalactosyldiacylglycerol synthase (n-C18 0), encoded by slr1508. MetaNetX MNXR97267.
- H2O + 1,2-dioctadec-11-enoyl-sn-glycerol 3-phosphate -> 1,2-Diacyl-sn-glycerol (dioctadec-11-enoyl, n-C18:1) + Phosphate in the cytosol. Phosphatidate phosphatase (n-C18:1), no gene assigned. MetaNetX MNXR102356.
- 1,2-Diacyl-sn-glycerol (dioctadec-11-enoyl, n-C18:1) + UDPgalactose -> H+ + 1,2-Diacyl-3-beta-D-galactosyl-sn-glycerol (n-C18 1) + UDP in the cytosol. UDPgalactose 1,2-diacylglycerol 3-beta-D-galactosyltransferase (n-C18 1), encoded by slr1508. MetaNetX MNXR101517.
- 1,2-Diacyl-3-beta-D-galactosyl-sn-glycerol (n-C18 1) + UDPgalactose -> Digalactosyl-diacylglycerol(n-C18 1) + UDP in the cytosol. Digalactosyldiacylglycerol synthase (n-C18 1), encoded by slr1508. MetaNetX MNXR97268.
- H2O + 1,2-dioctadec-9-enoyl-sn-glycerol 3-phosphate -> 1,2-Diacyl-sn-glycerol (dioctadec-9-enoyl, n-C18 1) + Phosphate in the cytosol. Phosphatidate phosphatase (n-C18 1), no gene assigned. MetaNetX MNXR102364.
- 1,2-Diacyl-sn-glycerol (dioctadec-9-enoyl, n-C18 1) + UDPgalactose -> H+ + 1,2-Diacyl-3-beta-D-galactosyl-sn-glycerol (n-C18 1) + UDP in the cytosol. UDPgalactose 1,2-diacylglycerol 3-beta-D-galactosyltransferase (n-C18 1), encoded by slr1508. MetaNetX MNXR101518.
- 1,2-Diacyl-3-beta-D-galactosyl-sn-glycerol (n-C18 1) + UDPgalactose -> Digalactosyl-diacylglycerol(n-C18 1) + UDP in the cytosol. Digalactosyldiacylglycerol synthase (n-C18 1), encoded by slr1508. MetaNetX MNXR97269.
- H2O + 1,2-dioctadec-9-12-dienoyl-sn-glycerol 3-phosphate -> 1,2-Diacyl-sn-glycerol (dioctadec-9-12-dienoyl, n-C18 2) + Phosphate in the cytosol. Phosphatidate phosphatase (n-C18 2), no gene assigned. MetaNetX MNXR102365.
- 1,2-Diacyl-sn-glycerol (dioctadec-9-12-dienoyl, n-C18 2) + UDPgalactose -> H+ + 1,2-Diacyl-3-beta-D-galactosyl-sn-glycerol (n-C18 2) + UDP in the cytosol. UDPgalactose 1,2-diacylglycerol 3-beta-D-galactosyltransferase (n-C18 2), encoded by slr1508. MetaNetX MNXR101519.
- 1,2-Diacyl-3-beta-D-galactosyl-sn-glycerol (n-C18 2) + UDPgalactose -> Digalactosyl-diacylglycerol(n-C18 2) + UDP in the cytosol. Digalactosyldiacylglycerol synthase (n-C18 2), encoded by slr1508. MetaNetX MNXR97270.
- H2O + 1,2-dioctadec-6-9-12-trienoyl-sn-glycerol 3-phosphate -> 1,2-Diacyl-sn-glycerol (dioctadec-6-9-12-trienoyl, n-C18 3) + Phosphate in the cytosol. Phosphatidate phosphatase (n-C18 3), no gene assigned. MetaNetX MNXR102366.
- 1,2-Diacyl-sn-glycerol (dioctadec-6-9-12-trienoyl, n-C18 3) + UDPgalactose -> H+ + 1,2-Diacyl-3-beta-D-galactosyl-sn-glycerol (n-C18 3) + UDP in the cytosol. UDPgalactose 1,2-diacylglycerol 3-beta-D-galactosyltransferase (n-C18 3), encoded by slr1508. MetaNetX MNXR101520.
- 1,2-Diacyl-3-beta-D-galactosyl-sn-glycerol (n-C18 3) + UDPgalactose -> Digalactosyl-diacylglycerol(n-C18 3) + UDP in the cytosol. Digalactosyldiacylglycerol synthase (n-C18 3), encoded by slr1508. MetaNetX MNXR97271.
- H2O + 1,2-dioctadec-9-12-15-trienoyl-sn-glycerol 3-phosphate -> 1,2-Diacyl-sn-glycerol (dioctadec-9-12-15-trienoyl, n-C18 3) + Phosphate in the cytosol. Phosphatidate phosphatase (n-C18 3), no gene assigned. MetaNetX MNXR102367.
- 1,2-Diacyl-sn-glycerol (dioctadec-9-12-15-trienoyl, n-C18 3) + UDPgalactose -> H+ + 1,2-Diacyl-3-beta-D-galactosyl-sn-glycerol (n-C18 3) + UDP in the cytosol. UDPgalactose 1,2-diacylglycerol 3-beta-D-galactosyltransferase (n-C18 3), encoded by slr1508. MetaNetX MNXR101521.
- 1,2-Diacyl-3-beta-D-galactosyl-sn-glycerol (n-C18 3) + UDPgalactose -> Digalactosyl-diacylglycerol(n-C18 3) + UDP in the cytosol. Digalactosyldiacylglycerol synthase (n-C18 3), encoded by slr1508. MetaNetX MNXR97272.
- H2O + 1,2-dioctadec-6-9-12-15-tetraenoyl-sn-glycerol 3-phosphate -> 1,2-Diacyl-sn-glycerol (dioctadec-6-9-12-15-tetraenoyl, n-C18 4) + Phosphate in the cytosol. Phosphatidate phosphatase (n-C18 4), no gene assigned. MetaNetX MNXR102368.
- 1,2-Diacyl-sn-glycerol (dioctadec-6-9-12-15-tetraenoyl, n-C18 4) + UDPgalactose -> H+ + 1,2-Diacyl-3-beta-D-galactosyl-sn-glycerol (n-C18 4) + UDP in the cytosol. UDPgalactose 1,2-diacylglycerol 3-beta-D-galactosyltransferase (n-C18 4), encoded by slr1508. MetaNetX MNXR101522.
- 1,2-Diacyl-3-beta-D-galactosyl-sn-glycerol (n-C18 4) + UDPgalactose -> Digalactosyl-diacylglycerol(n-C18 4) + UDP in the cytosol. Digalactosyldiacylglycerol synthase (n-C18 4), encoded by slr1508. MetaNetX MNXR97273.